# fabZ (3-hydroxyacyl-[acyl-carrier-protein] dehydratase FabZ, P0A6Q6), Escherichia coli K-12

Lipid metabolism enzyme curated in SwissLipids (SLP:000001787). Curated reactions: 9.

- (3R)-hydroxyhexadecanoyl-[ACP] => (2E)-hexadecenoyl-[ACP] + H2O [RHEA:41909]
- 1 (3R)-hydroxy-(9Z)-hexadecenoyl-[ACP] => 1 H2O + 1 (2E,9Z)-hexadecadienoyl-[ACP] [RHEA:54933]
- (3R)-hydroxydecanoyl-[ACP] => (2E)-decenoyl-[ACP] + H2O [RHEA:41861]
- (3R)-hydroxybutanoyl-[ACP] => (2E)-butenoyl-[ACP] + H2O [RHEA:41809]
- (3R)-hydroxyhexanoyl-[ACP] => (2E)-hexenoyl-[ACP] + H2O [RHEA:41829]
- (3R)-hydroxytetradecanoyl-[ACP] => (2E)-tetradecenoyl-[ACP] + H2O [RHEA:41893]
- (3R)-hydroxyoctanoyl-[ACP] => H2O + (2E)-octenoyl-[ACP] [RHEA:41845]
- (3R)-hydroxydodecanoyl-[ACP] => H2O + (2E)-dodecenoyl-[ACP] [RHEA:41877]
- 1 (3R)-hydroxy-5-methylhexanoyl-[ACP] => 1 (2E)-5-methylhexenoyl-[ACP] + 1 H2O [RHEA:55129]